Transport, Extracellular in Homo sapiens
Subsystem of Bordbar2011_TissueSpecific-Myocyte_MetablicNetwork (BioModels MODEL1111070002), a genome-scale metabolic model of Homo sapiens. It holds 74 reactions and 100 genes.

reaction | equation | compartment | EC | gene rule | PMID
3-Hydroxy-2-methylpropanoate, proton symporter | (S)-3-hydroxyisobutyrate [cytoplasm] + H+ [cytoplasm] ⇌ (S)-3-hydroxyisobutyrate [blood] + H+ [blood] | several | - | NM_003051.3 | -
acetoacetate transport via proton symport, blood | Acetoacetate [blood] + H+ [blood] ⇌ Acetoacetate [cytoplasm] + H+ [cytoplasm] | several | - | NM_003051.3 or NM_013356.1 or NM_004696.1 or NM_004731.3 or NM_004695.2 or NM_004694.2 or NM_001042423.1 or NM_001042422.1 or NM_004207.1 | -
alphaketobutyrate transport (mitochondrial) | 2-Oxobutanoate [mitochondrion] ⇌ 2-Oxobutanoate [cytoplasm] | several | - | - | -
Alanine-Sodium symporter, blood | L-Alanine [blood] + Sodium [blood] ⇌ L-Alanine [cytoplasm] + Sodium [cytoplasm] | several | - | NM_003038.2 or NM_005628.1 or NM_018018.2 | -
L-alanine/L-cysteine exchange, blood | L-Alanine [blood] + L-Cysteine [cytoplasm] ⇌ L-Cysteine [blood] + L-Alanine [cytoplasm] | several | - | NM_003038.2 or NM_005628.1 | -
L-alanine/glutamine reversible exchange, blood | L-Alanine [blood] + L-Glutamine [cytoplasm] ⇌ L-Glutamine [blood] + L-Alanine [cytoplasm] | several | - | NM_005628.1 | -
L-alanine/glycine reversible exchange, blood | L-Alanine [blood] + Glycine [cytoplasm] ⇌ Glycine [blood] + L-Alanine [cytoplasm] | several | - | NM_005628.1 | -
L-alanine/L-serine exchange, blood | L-Alanine [blood] + L-Serine [cytoplasm] ⇌ L-Serine [blood] + L-Alanine [cytoplasm] | several | - | NM_005628.1 or NM_003038.2 | -
L-alanine/L-threonine exchange, blood | L-Alanine [blood] + L-Threonine [cytoplasm] ⇌ L-Threonine [blood] + L-Alanine [cytoplasm] | several | - | NM_005628.1 | -
L-cysteine/L-threonine exchange, blood | L-Cysteine [blood] + L-Threonine [cytoplasm] ⇌ L-Threonine [blood] + L-Cysteine [cytoplasm] | several | - | NM_005628.1 | -
L-cysteine reversible transport via sodium symport, reversible, blood | L-Cysteine [blood] + Sodium [blood] ⇌ L-Cysteine [cytoplasm] + Sodium [cytoplasm] | several | - | NM_007231.1 or NM_005628.1 or NM_018018.2 or NM_003038.2 | -
L-cysteine/L-glutamine exchange, blood | L-Glutamine [blood] + L-Cysteine [cytoplasm] ⇌ L-Cysteine [blood] + L-Glutamine [cytoplasm] | several | - | NM_005628.1 | -
L-serine/L-cysteine exchange, blood | L-Serine [blood] + L-Cysteine [cytoplasm] ⇌ L-Cysteine [blood] + L-Serine [cytoplasm] | several | - | NM_003038.2 or NM_005628.1 | -
L-Serine/Glutamine reversible exchange, blood | L-Serine [blood] + L-Glutamine [cytoplasm] ⇌ L-Glutamine [blood] + L-Serine [cytoplasm] | several | - | NM_005628.1 | -
L-glutamine reversible transport via sodium symport, blood | L-Glutamine [blood] + Sodium [blood] ⇌ L-Glutamine [cytoplasm] + Sodium [cytoplasm] | several | - | NM_005628.1 or NM_018018.2 | -
L-threonine/glycine reversible exchange, blood | L-Threonine [blood] + L-Glutamine [cytoplasm] ⇌ L-Glutamine [blood] + L-Threonine [cytoplasm] | several | - | NM_005628.1 | -
L-serine/L-threonine exchange, blood | L-Serine [blood] + L-Threonine [cytoplasm] ⇌ L-Threonine [blood] + L-Serine [cytoplasm] | several | - | NM_005628.1 | -
L-serine via sodium symport, blood | Sodium [blood] + L-Serine [blood] ⇌ Sodium [cytoplasm] + L-Serine [cytoplasm] | several | - | NM_001077484.1 or NM_018976.3 or NM_007231.1 or NM_030674.2 or NM_018018.2 | -
L-threonine via sodium symport, blood | Sodium [blood] + L-Threonine [blood] ⇌ Sodium [cytoplasm] + L-Threonine [cytoplasm] | several | - | NM_001077484.1 or NM_007231.1 or NM_018976.3 or NM_030674.2 or NM_018018.2 | -
glycine reversible transport via sodium symport, blood | Glycine [blood] + Sodium [blood] ⇌ Glycine [cytoplasm] + Sodium [cytoplasm] | several | - | NM_030674.2 or NM_001077484.1 or NM_007231.1 or NM_018976.3 or NM_018018.2 | -
Arginine transport, blood | L-Arginine [blood] ⇌ L-Arginine [cytoplasm] | several | - | NM_018018.2 or NM_001048164.1 or NM_003045.3 or NM_003046.2 or NM_032803.3 or NM_003486.5 or NM_001126106.1 or NM_001126105.1 or NM_012244.2 or NM_003982.3 or NM_182728.1 or NM_001008539.1 | -
L-asparagine transport in via sodium symport, blood | L-Asparagine [blood] + Sodium [blood] ⇌ L-Asparagine [cytoplasm] + Sodium [cytoplasm] | several | - | NM_018976.3 or NM_001077484.1 or NM_030674.2 or NM_007231.1 or NM_018018.2 | -
L-aspartate transport, blood | L-Aspartate [blood] + Sodium [blood] ⇌ L-Aspartate [cytoplasm] + Sodium [cytoplasm] | several | - | NM_004171.2 or NM_005071.1 or NM_004170.4 or NM_004172.3 | -
ATPase, cytosolic | ATP [cytoplasm] + H2O [cytoplasm] → H+ [blood] + ADP [cytoplasm] + Phosphate [cytoplasm] | several | - | - | -
Choline transport, blood | Choline [blood] ⇌ Choline [cytoplasm] | several | - | NM_025257.1 or NM_020428.2 or NM_152369.2 or NM_080546.2 or NM_001114106.1 | -
CO2 transport out via diffusion | CO2 [blood] ⇌ CO2 [cytoplasm] | several | - | - | -
L-carnitine inward transport by Na+ symport | L-Carnitine [blood] + Sodium [blood] → L-Carnitine [cytoplasm] + Sodium [cytoplasm] | several | - | NM_003060.2 or NM_003059.2 | -
creatinine transport, blood | Creatinine [cytoplasm] → Creatinine [blood] | several | - | NM_001099646.1 or NM_152908.2 or NM_018242.2 | -
D-lactate transport via proton symport, blood | H+ [blood] + D-Lactate [blood] ⇌ H+ [cytoplasm] + D-Lactate [cytoplasm] | several | - | NM_004696.1 or NM_013356.1 or NM_004207.1 or NM_001042422.1 or NM_004731.3 or NM_001042423.1 or NM_003051.3 or NM_004695.2 or NM_004694.2 | -
docosahexaenoate (C22:6, n-3) transport | docosahexaenoate (C22:6, n-3) [blood] ⇌ docosahexaenoate (C22:6, n-3) [cytoplasm] | several | - | - | -
Docosapentaenoate (C22:5, n-3) | docosapentaenoate (C22:5, n-3) [blood] ⇌ docosapentaenoate (C22:5, n-3) [cytoplasm] | several | - | - | -
Eicosapentaenoate (C20:5, n-3)  transport | eicosapentaenoate (C20:5, n-3) [blood] ⇌ eicosapentaenoate (C20:5, n-3) [cytoplasm] | several | - | - | -
Eicosatrienoate (C20:3, n-6)  transport | eicosatrienoate (C20:3, n-6) [blood] ⇌ eicosatrienoate (C20:3, n-6) [cytoplasm] | several | - | - | -
Eicosatetraenoate (C20:4, n-6) transport | eicosatetraenoate (C20:4, n-6) [blood] ⇌ eicosatetraenoate (C20:4, n-6) [cytoplasm] | several | - | - | -
ethanol transport in/out via diffusion | Ethanol [cytoplasm] ⇌ Ethanol [blood] | several | - | - | -
iron (II) transport, blood | Fe2+ [blood] + H+ [cytoplasm] ⇌ H+ [blood] + Fe2+ [cytoplasm] | several | - | NM_000617.1 or NM_000578.2 or NM_014585.3 | -
fructose transport (uniport: facilitated diffusion) | D-Fructose [blood] ⇌ D-Fructose [cytoplasm] | several | - | NM_153449.2 or NM_001024939.1 or NM_030807.2 or NM_207420.1 or NM_003039.1 or NM_001024938.1 | -
glucose transport (uniport: facilitated diffusion) | D-Glucose [blood] ⇌ D-Glucose [cytoplasm] | several | - | NM_001042.2 or NM_020041.2 or NM_145176.2 or NM_006516.1 or NM_001024939.1 or NM_000340.1 or NM_001001290.1 or NM_014580.3 or NM_017585.2 or NM_030777.3 or NM_030807.2 or NM_001024938.1 or NM_153449.2 or NM_207420.1 or NM_006931.1 | -
L-glutamate:Na+ symporter, blood | L-Glutamate [blood] + Sodium [blood] ⇌ L-Glutamate [cytoplasm] + Sodium [cytoplasm] | several | - | NM_004171.2 or NM_004170.4 or NM_005071.1 or NM_004172.3 or NM_006671.3 | -
glycerol transport in/out via diffusion reversible | Glycerol [cytoplasm] ⇌ Glycerol [blood] | several | - | NM_001170.1 or NM_004925.3 | -
H2O transport via diffusion | H2O [blood] ⇌ H2O [cytoplasm] | several | - | NM_000486.3 or NM_001650.4 or NM_001652.3 or NM_004925.3 or NM_001170.1 or NM_080429.2 or NM_001651.1 or NM_198098.1 or NM_001169.2 or NM_004028.3 | -
3-hydroxybutyrate transport in/out via proton symport, blood | (R)-3-Hydroxybutanoate [blood] + H+ [blood] ⇌ (R)-3-Hydroxybutanoate [cytoplasm] + H+ [cytoplasm] | several | - | NM_003051.3 or NM_013356.1 or NM_004696.1 or NM_004731.3 or NM_001042423.1 or NM_001042422.1 or NM_004207.1 or NM_004695.2 or NM_004694.2 | -
bicarbonate transport (Na/HCO3 cotransport), blood | Bicarbonate [blood] + Sodium [blood] ⇌ Bicarbonate [cytoplasm] + Sodium [cytoplasm] | several | - | NM_001098484.1 or NM_003615.2 or NM_133478.1 or NM_021196.2 or NM_003759.1 | -
hexadecanoate (C16:0) transport | hexadecanoate (n-C16:0) [cytoplasm] ⇌ hexadecanoate (n-C16:0) [blood] | several | - | - | -
hexadecenoate (C16:1, n-7) transport | hexadecenoate (C16:1, n-7) [cytoplasm] ⇌ hexadecenoate (C16:1, n-7) [blood] | several | - | - | -
L-histidine transport in via sodium symport, blood | L-Histidine [blood] + Sodium [blood] ⇌ L-Histidine [cytoplasm] + Sodium [cytoplasm] | several | - | NM_007231.1 or NM_018976.3 or NM_018018.2 | -
fatty acid transport via diffusion, blood | heptadecanoate (C17:0) [blood] ⇌ heptadecanoate (C17:0) [cytoplasm] | several | - | - | -
L-isoleucine transport via diffusion, blood | L-Isoleucine [blood] ⇌ L-Isoleucine [cytoplasm] | several | - | NM_003627.4 | -
L-lactate reversible transport via proton symport | H+ [blood] + L-Lactate [blood] ⇌ H+ [cytoplasm] + L-Lactate [cytoplasm] | several | - | NM_004696.1 or NM_004207.1 or NM_001042422.1 or NM_001042423.1 or NM_004731.3 or NM_013356.1 or NM_003051.3 or NM_004695.2 or NM_004694.2 | -
L-leucine transport via diffusion, blood | L-Leucine [blood] ⇌ L-Leucine [cytoplasm] | several | - | NM_003627.4 or NM_003486.5 or NM_012244.2 or NM_003982.3 or NM_001126106.1 or NM_001126105.1 or NM_182728.1 | -
L-lysine transport via diffusion, blood | L-Lysine [blood] ⇌ L-Lysine [cytoplasm] | several | - | NM_001008539.1 or NM_003045.3 or NM_018018.2 or NM_003046.2 or NM_001048164.1 or NM_032803.3 | -
L-methionine transport in via sodium symport, blood | L-Methionine [blood] + Sodium [blood] ⇌ L-Methionine [cytoplasm] + Sodium [cytoplasm] | several | - | NM_018976.3 or NM_030674.2 or NM_001077484.1 or NM_007231.1 or NM_018018.2 | -
sodium transport in/out via proton antiport (one H+), blood | H+ [blood] + Sodium [cytoplasm] ⇌ Sodium [blood] + H+ [cytoplasm] | several | - | NM_004174.1 or NM_001011552.1 or NM_003048.3 or NM_003047.2 or NM_173653.1 or NM_004594.1 | -
ammonium transport via diffusion | Ammonium [blood] ⇌ Ammonium [cytoplasm] | several | - | NM_020407.1 or NM_000324.1 or NM_016321.1 | -
O2 transport in via diffusion | O2 [blood] ⇌ O2 [cytoplasm] | several | - | - | -
Octadecanoate (n-C18:0) transport in via uniport | octadecanoate (n-C18:0) [cytoplasm] ⇌ octadecanoate (n-C18:0) [blood] | several | - | - | -
octadecenoate (C18:1, n-9)transport | octadecenoate (C18:1, n-9) [cytoplasm] ⇌ octadecenoate (C18:1, n-9) [blood] | several | - | - | -
Octadecatrienoate (C18:3, n-3) transport | octadecatrienoate (C18:3, n-3) [blood] ⇌ octadecatrienoate (C18:3, n-3) [cytoplasm] | several | - | - | -
Octadecadienoate (C18:2, n-6) transport | octadecadienoate (C18:2, n-6) [blood] ⇌ octadecadienoate (C18:2, n-6) [cytoplasm] | several | - | - | -
heme transport, blood | Protoheme [blood] ⇌ Protoheme [cytoplasm] | several | - | NM_000613.1 or NM_080669.2 | -
L-phenylalanine transport via diffusion (extracellular to cytosol) | L-Phenylalanine [blood] ⇌ L-Phenylalanine [cytoplasm] | several | - | NM_018593.3 or NM_012244.2 or NM_003486.5 or NM_182728.1 or NM_003627.4 | -
phosphate transport in/out via proton symporter | H+ [blood] + Phosphate [blood] ⇌ H+ [cytoplasm] + Phosphate [cytoplasm] | several | - | NM_005415.3 or NM_006749.3 | -
Pantothenate sodium symporter, blood | Sodium [blood] + (R)-Pantothenate [blood] → Sodium [cytoplasm] + (R)-Pantothenate [cytoplasm] | several | - | NM_021095.1 | -
Na+/Proline-L symporter, blood | Sodium [blood] + L-Proline [blood] ⇌ Sodium [cytoplasm] + L-Proline [cytoplasm] | several | - | NM_018976.3 or NM_001077484.1 or NM_030674.2 | -
fatty acid transport via diffusion | pentadecanoate (C15:0) [blood] ⇌ pentadecanoate (C15:0) [cytoplasm] | several | - | - | -
pyruvate reversible transport via proton symport, blood | H+ [blood] + Pyruvate [blood] ⇌ H+ [cytoplasm] + Pyruvate [cytoplasm] | several | - | NM_003051.3 | -
sulfate sodium symport, blood | Sodium [blood] + Sulfite [blood] ⇌ Sodium [cytoplasm] + Sulfite [cytoplasm] | several | - | - | -
L-tryptophan transport, blood | L-Tryptophan [blood] ⇌ L-Tryptophan [cytoplasm] | several | - | NM_018593.3 or NM_003486.5 or NM_012244.2 or NM_182728.1 | -
Tetradecanoate (n-C14:0) transport in via uniport | tetradecanoate (C14:0) [cytoplasm] ⇌ tetradecanoate (C14:0) [blood] | several | - | - | -
L-tyrosine transport | L-Tyrosine [blood] ⇌ L-Tyrosine [cytoplasm] | several | - | NM_003486.5 or NM_182728.1 or NM_012244.2 or NM_018593.3 | -
Urea transport via facilitate diffusion, blood | Urea [blood] ⇌ Urea [cytoplasm] | several | - | NM_015865.2 or NM_007163.3 or NM_020980.3 | -
L-valine transport via diffusion, blood | L-Valine [blood] ⇌ L-Valine [cytoplasm] | several | - | NM_003627.4 | -
cholesterol efflux (ATP depedent), blood | ATP [cytoplasm] + Cholesterol [cytoplasm] + H2O [cytoplasm] → Cholesterol [blood] + ADP [cytoplasm] + H+ [cytoplasm] + Phosphate [cytoplasm] | several | - | NM_019112.2 or NM_005502.2 or NM_001606.3 or NM_212533.1 or NM_080283.3 | -
Cholesterol transport, blood | Cholesterol [blood] ⇌ Cholesterol [cytoplasm] | several | - | - | -

Genes: NM_003051.3, NM_013356.1, NM_004696.1, NM_004731.3, NM_004695.2, NM_004694.2, NM_001042423.1, NM_001042422.1, NM_004207.1, NM_003038.2, NM_005628.1, NM_018018.2, NM_001048164.1, NM_003045.3, NM_003046.2, NM_032803.3, NM_003486.5, NM_001126106.1, NM_001126105.1, NM_012244.2, NM_003982.3, NM_182728.1, NM_001008539.1, NM_018976.3, NM_001077484.1, NM_030674.2, NM_007231.1, NM_004171.2, NM_005071.1, NM_004170.4, NM_004172.3, NM_025257.1, NM_020428.2, NM_152369.2, NM_080546.2, NM_001114106.1, NM_019112.2, NM_005502.2, NM_001606.3, NM_212533.1, NM_080283.3, NM_003060.2, NM_003059.2, NM_001099646.1, NM_152908.2, NM_018242.2, NM_000617.1, NM_000578.2, NM_014585.3, NM_153449.2, NM_001024939.1, NM_030807.2, NM_207420.1, NM_003039.1, NM_001024938.1, NM_001042.2, NM_020041.2, NM_145176.2, NM_006516.1, NM_000340.1, NM_001001290.1, NM_014580.3, NM_017585.2, NM_030777.3, NM_006931.1, NM_006671.3, NM_001170.1, NM_004925.3, NM_000486.3, NM_001650.4, NM_001652.3, NM_080429.2, NM_001651.1, NM_198098.1, NM_001169.2, NM_004028.3, NM_001098484.1, NM_003615.2, NM_133478.1, NM_021196.2, NM_003759.1, NM_003627.4, NM_004174.1, NM_001011552.1, NM_003048.3, NM_003047.2, NM_173653.1, NM_004594.1, NM_020407.1, NM_000324.1, NM_016321.1, NM_000613.1, NM_080669.2, NM_018593.3, NM_005415.3, NM_006749.3, NM_021095.1, NM_015865.2, NM_007163.3, NM_020980.3